EC 2.7.1.17: xylulokinase (BRENDA) (part 1 of 2)
Reaction: ATP + D-xylulose = ADP + D-xylulose 5-phosphate
Class: Transferases > Transferring phosphorus-containing groups > Phosphotransferases with an alcohol group as acceptor
Synonyms: 1-deoxy-D-xylulokinase, D-xylulokinase, D-xylulose kinase, DXK, kinase (phosphorylating), xylulo, kinase, xylulo- (phosphorylating), XK, XK-1, XKS1, XyiH, XYL3, XylB, xylokinase(phosphorylating), xylulokinase
BRENDA pathways: degradation of pentoses; degradation of sugar alcohols
KEGG pathways: Pentose and glucuronate interconversions
MetaCyc pathways: D-arabinitol degradation I; D-xylose degradation I; L-arabinose degradation I; xylitol degradation I

Protein:
- Klebsiella aerogenes, Lactiplantibacillus pentosus, Lactiplantibacillus pentosus 124-2, Scheffersomyces stipitis, Saccharomyces cerevisiae, Saccharomyces cerevisiae CBS 8066, Saccharomyces cerevisiae L2612, Escherichia coli, Arabidopsis thaliana, Scheffersomyces stipitis FPL-YS30, Saccharomyces cerevisiae D452-2 D-XR/ARSdR, Saccharomyces cerevisiae D452-2 D-XR/ARSdR/XK, Saccharomyces cerevisiae D452-2 D-XR/XDH, Saccharomyces cerevisiae D452-2 D-XR/XDH/XK, Homo sapiens, Trichoderma reesei, Weizmannia coagulans, Weizmannia coagulans NL01, Klebsiella oxytoca, Klebsiella oxytoca HP1 [Simpson 1966, Stumpf 1956, Waites 1992, Johansson 2001, Lee 2003, Jin 2003, Jin 2005, Ni 2007, Yanase 2007, Hemmerlin 2006, Rodrigues 2008, Lee 2008, Matsushika 2008, Meijnen 2008, Bunker 2012, Kim 2013, Hong 2014, Zheng 2016, Wu 2014, Khattab 2014]
- ATCC 24860; Saccharomyces cerevisiae [Jeppsson 1996]
- CBS 6054; Scheffersomyces stipitis [Jin 2002]
- DELTAxylB mutant strain (PC07) with introduced xyl3 from Pichia stipitis, xylB encodes XK in Escherichia coli; Escherichia coli [Akinterinwa 2009a]
- DELTAxylB mutant strain (PC07), xylB encodes XK in Escherichia coli; Escherichia coli [Akinterinwa 2009b]
- DSM 12041; Parageobacillus caldoxylosilyticus [Ahmad 2002]
- His-tagged enzyme; Escherichia coli [Tritsch 2004]
- W303-1B; Saccharomyces cerevisiae, Saccharomyces cerevisiae W303-1B [Richard 2000]
- calf; Bos taurus [Hickman 1958]
- endogenous XYL3 gene; Ogataea angusta [Dmytruk 2008a]
- expressed as constitutive enzyme in Escherichia coli K12 construct strain NC260; Klebsiella aerogenes [Neuberger 1981]
- expression in Escherichia coli; Priestia megaterium [Bu 2005]
- over-expression onf enzyme; Zymomonas mobilis [Jeon 2005]
- overexpression of XK, thermotolerant; Ogataea angusta XRm/XDH/XK, Ogataea angusta XRn/XDH/XK [Dmytruk 2008b]
- strain CBS4732, thermotolerant, recombinant Hansenula polymorpha strain overexpressing the modified XR (K341R N343D) together with native XDH and XK on a DELTAxyl1 background; overexpression of XK, thermotolerant; Ogataea angusta [Dmytruk 2008b]
- strain DH5alpha; Escherichia coli, Escherichia coli DH5-alpha [Wungsintaweekul 2001, Dmytruk 2008a]
- strain TMB 3399 and mutant strain TMB 3400 derived from TMB399 and displaying improved ability to utilize xylose with higher expression of xylulokinase; Saccharomyces cerevisiae [Wahlbom 2003]
- var. aerogenes 1033, formerly Aerobacter aerogenes 1033, mutant strain KAY2026; Klebsiella pneumoniae [Feldmann 1991]
- Huta_2446 (C7NMH3); Halorhabdus utahensis, Halorhabdus utahensis DSM 12940 [Sutter 2020]
- Q4JHR4; Candida maltosa, Candida maltosa Xu316 [Guo 2006]
- Q9P938; Scheffersomyces stipitis [Jo 2017]
- W8VYH1; Mucor circinelloides, Mucor circinelloides NBRC 4572 [Komeda 2014]
- xk (F6JVF3); Kluyveromyces marxianus, Kluyveromyces marxianus NBRC1777 [Wang 2011]
- XKS1 (P42826); Saccharomyces cerevisiae, Saccharomyces cerevisiae ATCC 204508 [Hardt 2020]
- XYLB (O75191); Homo sapiens [Bunker 2013]
- xylB (P09099); Escherichia coli [Di Luccio 2007]
- xylB (Q8NU35); Corynebacterium glutamicum, Corynebacterium glutamicum ATCC 13032 [Radek 2016]
- xylB (Q9WXX1); Thermotoga maritima, Thermotoga maritima DSM 3109 [Martin del Campo 2013]

Natural substrates and products:
- enzyme expression is not rate-limiting for xylose metabolism; Zymomonas mobilis [Jeon 2005]
- enzyme is constitutively expressed; Parageobacillus caldoxylosilyticus [Ahmad 2002]
- ATP + 1-deoxy-D-xylulose -> ADP + 1-deoxy-D-xylulose 5-phosphate (the reaction constitutes a potential salvage pathway for the generation of 1-deoxy-D-xylulose 5-phosphate from exogenous or endogenous 1-deoxy-D-xylulose as starting material for the biosynthesis of terpenoids, thiamine and pyridoxal); Escherichia coli, Escherichia coli DH5-alpha [Wungsintaweekul 2001]
- ATP + D-xylitol -> ADP + D-xylitol-5-phosphate (intracellular xylitol is partly converted to xylitol-5-phosphate by xylulokinase); Corynebacterium glutamicum, Corynebacterium glutamicum ATCC 13032 [Radek 2016]
- ATP + D-xylulose -> ?; Scheffersomyces stipitis [Waites 1992]
- ATP + D-xylulose -> ? (enzyme of ribitol catabolism, inducible by ribitol); Klebsiella aerogenes, Bos taurus [Simpson 1966, Hickman 1958]
- ATP + D-xylulose -> ? (expression level of xylulokinase can limit xylulose metabolism, although other factors are also likely to have a role); Saccharomyces cerevisiae, Saccharomyces cerevisiae W303-1B [Richard 2000]
- ATP + D-xylulose -> ? (overexpression of xylulokinase in Saccharomyces cerevisiae is detrimental to cell growth on xylulose but not on glucose); Saccharomyces cerevisiae, Scheffersomyces stipitis [Jin 2003]
- ATP + D-xylulose -> ? (the enzyme is involved in one of the initial steps of xylose utilization); Saccharomyces cerevisiae [Wahlbom 2003]
- ATP + D-xylulose -> ? (xylulokinase activity is absent during glucose metabolism but is detectable during simultaneous utilization of xylulose and glucose); Saccharomyces cerevisiae [Jeppsson 1996]
- ATP + D-xylulose -> ADP + D-xylulose 5-phosphate; Saccharomyces cerevisiae, Saccharomyces cerevisiae ATCC 204508, Scheffersomyces stipitis, Halorhabdus utahensis, Halorhabdus utahensis DSM 12940 [Hardt 2020, Jo 2017, Sutter 2020]
- ATP + D-xylulose <=> ADP + D-xylulose 5-phosphate; Candida maltosa, Candida maltosa Xu316, Escherichia coli [Guo 2006, Akinterinwa 2009b]
- D-xylulose + ATP -> D-xylulose 5-phosphate + ADP; Escherichia coli [Meijnen 2008]
- L-ribulose + ATP -> L-ribulose 5-phosphate + ADP; Escherichia coli [Meijnen 2008]

Substrates and products:
- D-ribulose is not a substrate; Homo sapiens [Bunker 2013]
- no activity with D-xylose; Kluyveromyces marxianus, Kluyveromyces marxianus NBRC1777 [Wang 2011]
- (polyphosphate)n + D-xylulose -> (polyphosphate)n-1 + D-xylulose 5-phosphate (activity with polyphosphate is 41 % of its specific activity on ATP); Thermotoga maritima, Thermotoga maritima DSM 3109 [Martin del Campo 2013]
- ATP + 1-deoxy-D-xylulose -> ADP + 1-deoxy-D-xylulose 5-phosphate; Escherichia coli, Escherichia coli DH5-alpha, Arabidopsis thaliana [Wungsintaweekul 2001, Hemmerlin 2006]
- ATP + D(+)-arabitol -> ADP + D(+)-arabitol 5-phosphate (76% relative activity compared to D-glucose); Candida maltosa, Candida maltosa Xu316 [Guo 2006]
- ATP + D(-)-arabinose -> ADP + D(-)arabinose 5-phosphate (97% relative activity compared to D-glucose); Candida maltosa, Candida maltosa Xu316 [Guo 2006]
- ATP + D-arabitol -> ADP + D-arabitol 5-phosphate; Escherichia coli [Di Luccio 2007]
- ATP + D-fructose -> ADP + D-fructose 5-phosphate; Kluyveromyces marxianus, Kluyveromyces marxianus NBRC1777 [Wang 2011]
- ATP + D-glucose -> ADP + D-glucose 6-phosphate (100% activity); Candida maltosa, Candida maltosa Xu316 [Guo 2006]
- ATP + D-ribose -> ADP + D-ribose 5-phosphate (85% relative activity compared to D-glucose); Candida maltosa, Candida maltosa Xu316 [Guo 2006]
- ATP + D-ribulose -> ADP + D-ribulose 5-phosphate; Escherichia coli [Di Luccio 2007]
- ATP + D-ribulose -> ADP + D-ribulose 5-phosphate (60% of the activity with D-xylulose); Saccharomyces cerevisiae, Saccharomyces cerevisiae W303-1B [Richard 2000]
- ATP + D-xylitol -> ADP + ? (121% relative activity compared to D-glucose); Candida maltosa [Guo 2006]
- ATP + D-xylitol -> ADP + D-xylitol-1-phosphate (analyzed with 31P NMR spectrum); Escherichia coli [Akinterinwa 2009b]
- ATP + D-xylitol -> ADP + D-xylitol-5-phosphate; Corynebacterium glutamicum, Corynebacterium glutamicum ATCC 13032 [Radek 2016]
- ATP + D-xylitol -> ADP + D-xylitol-5-phosphate (analyzed with 31P NMR spectrum); Escherichia coli [Akinterinwa 2009b]
- ATP + D-xylose -> ADP + D-xylose 5-phosphate (85% relative activity compared to D-glucose); Candida maltosa [Guo 2006]
- ATP + D-xylulose -> ADP + D-xylulose 5-phosphate; Homo sapiens, Kluyveromyces marxianus, Kluyveromyces marxianus NBRC1777, Weizmannia coagulans, Weizmannia coagulans NL01, Mucor circinelloides, Mucor circinelloides NBRC 4572, Thermotoga maritima, Thermotoga maritima DSM 3109 [Bunker 2012, Bunker 2013, Wang 2011, Zheng 2016, Komeda 2014, Martin del Campo 2013]
- ATP + D-xylulose -> ADP + D-xylulose 5-phosphate (L-Ribulose is not phosphorylated at significant rates); Halorhabdus utahensis, Halorhabdus utahensis DSM 12940 [Sutter 2020]
- ATP + D-xylulose <=> ADP + D-xylulose 5-phosphate; Klebsiella aerogenes, Bos taurus, Klebsiella pneumoniae, Escherichia coli, Escherichia coli DH5-alpha, Saccharomyces cerevisiae, Saccharomyces cerevisiae CBS 8066, Parageobacillus caldoxylosilyticus, Saccharomyces cerevisiae W303-1B, Scheffersomyces stipitis, Saccharomyces cerevisiae L2612, Ogataea angusta, Arabidopsis thaliana, Scheffersomyces stipitis FPL-YS30, Saccharomyces cerevisiae D452-2 D-XR/XDH/XK, Saccharomyces cerevisiae D452-2 D-XR/ARSdR/XK, Saccharomyces cerevisiae D452-2 D-XR/XDH, Saccharomyces cerevisiae D452-2 D-XR/ARSdR, Ogataea angusta XRn/XDH/XK, Ogataea angusta XRm/XDH/XK [Neuberger 1981, Hickman 1958, Feldmann 1991, Wungsintaweekul 2001, Johansson 2001, Ahmad 2002, Richard 2000, Lee 2003, Jeppsson 1996, Wahlbom 2003, Jin 2003, Jin 2002, Tritsch 2004, Ni 2007, Yanase 2007, Dmytruk 2008a, Di Luccio 2007, Hemmerlin 2006, Rodrigues 2008, Lee 2008, Matsushika 2008, Dmytruk 2008b]
- ATP + D-xylulose <=> ADP + D-xylulose 5-phosphate (specific for D-isomer); Klebsiella aerogenes, Lactiplantibacillus pentosus, Lactiplantibacillus pentosus 124-2, Scheffersomyces stipitis [Simpson 1966, Stumpf 1956, Waites 1992]
- ATP + L(-)-arabitol -> ADP + L(-)-arabitol 5-phosphate (93% relative activity compared to D-glucose); Candida maltosa [Guo 2006]
- ATP + L-arabinose -> ADP + L-arabinose 5-phosphate (96% relative activity compared to D-glucose); Candida maltosa [Guo 2006]
- ATP + L-erythrulose -> ADP + ? (phosphorylation at 30% the rate of D-xylulose); Scheffersomyces stipitis [Waites 1992]
- ATP + L-ribulose -> ADP + L-ribulose 5-phosphate (3.8% of the activity with D-xylulose); Mucor circinelloides, Mucor circinelloides NBRC 4572 [Komeda 2014]
- ATP + L-xylulose -> ADP + L-xylulose 5-phosphate (57.6% of the activity with D-xylulose); Mucor circinelloides, Mucor circinelloides NBRC 4572 [Komeda 2014]
- ATP + ribitol -> ADP + ? (41% relative activity compared to D-glucose); Candida maltosa [Guo 2006]
- ATP + xylitol -> ADP + ?; Escherichia coli [Di Luccio 2007]
- ATP + xylitol -> ADP + ? (poor substrate); Klebsiella aerogenes [Simpson 1966]
- CTP + 1-deoxy-D-xylulose -> CDP + 1-deoxy-D-xylulose 5-phosphate (18% of the activity with ATP); Escherichia coli, Escherichia coli DH5-alpha [Wungsintaweekul 2001]
- GTP + 1-deoxy-D-xylulose -> GDP + 1-deoxy-D-xylulose 5-phosphate (38% of the activity with ATP); Escherichia coli [Wungsintaweekul 2001]
- GTP + D-xylulose -> GDP + D-xylulose 5-phosphate (no activity); Scheffersomyces stipitis [Waites 1992]
- GTP + D-xylulose -> GDP + D-xylulose 5-phosphate (phosphorylation at 25% the rate of ATP); Klebsiella aerogenes [Simpson 1966]
- ITP + 1-deoxy-D-xylulose -> IDP + 1-deoxy-D-xylulose 5-phosphate (26% of the activity with ATP); Escherichia coli [Wungsintaweekul 2001]
- ITP + D-xylulose -> IDP + D-xylulose 5-phosphate (phosphorylation at 25% the rate of ATP); Klebsiella aerogenes [Simpson 1966]
- UTP + 1-deoxy-D-xylulose -> UDP + 1-deoxy-D-xylulose 5-phosphate (8% of the activity with ATP); Escherichia coli, Escherichia coli DH5-alpha [Wungsintaweekul 2001]
- UTP + D-xylulose -> UDP + D-xylulose 5-phosphate (15% of the activity with ATP); Parageobacillus caldoxylosilyticus [Ahmad 2002]
- UTP + D-xylulose -> UDP + D-xylulose 5-phosphate (no activity); Scheffersomyces stipitis [Waites 1992]
- UTP + D-xylulose -> UDP + D-xylulose 5-phosphate (phosphorylation at 14% the rate of ATP); Klebsiella aerogenes [Simpson 1966]

Cofactors:
- ATP; Saccharomyces cerevisiae, Escherichia coli, Candida maltosa, Arabidopsis thaliana, Scheffersomyces stipitis [Ni 2007, Yanase 2007, Dmytruk 2008a, Guo 2006, Di Luccio 2007, Hemmerlin 2006, Lee 2008, Matsushika 2008, Akinterinwa 2009a, Akinterinwa 2009b, Meijnen 2008, Jo 2017]

Metals and ions:
- Co2+ (or Mn2+, Fe2+, may substitute for Mg2+); Weizmannia coagulans [Zheng 2016]
- Fe2+ (activation, better than Mg2+); Lactiplantibacillus pentosus [Stumpf 1956]
- Fe2+ (no activation); Bos taurus [Hickman 1958]
- Fe2+ (or Mn2+, Co2+, may substitute for Mg2+); Weizmannia coagulans [Zheng 2016]
- Mg2+; Scheffersomyces stipitis, Saccharomyces cerevisiae [Waites 1992, Lee 2008]
- Mg2+ (MgCl2 required, optimal concentration: 0.05 mM); Klebsiella aerogenes [Simpson 1966]
- Mg2+ (activation, equally effective as Mn2+ or Zn2+); Lactiplantibacillus pentosus [Stumpf 1956]
- Mg2+ (included in assay medium); Escherichia coli [Meijnen 2008]
- Mg2+ (or Co2+, Mn2+, Fe2+, required. Assay in presence of 10 mM); Weizmannia coagulans [Zheng 2016]
- Mg2+ (required); Escherichia coli, Arabidopsis thaliana, Scheffersomyces stipitis [Wungsintaweekul 2001, Hemmerlin 2006, Jo 2017]
- Mg2+ (requirement, Mg2+/ATP ratio of at least 1); Bos taurus [Hickman 1958]
- Mn2+ (35% of the activation with Mg2+); Scheffersomyces stipitis [Waites 1992]
- Mn2+ (90% as effective as Mg2+ in activation); Klebsiella aerogenes [Simpson 1966]
- Mn2+ (activation is as effective as with Mg2+, equally effective as Zn2+ or Mg2+); Lactiplantibacillus pentosus [Stumpf 1956]
- Mn2+ (or Co2+, Fe2+, may substitute for Mg2+); Weizmannia coagulans [Zheng 2016]
- Ni2+ (activation, half as effective as Mg2+); Klebsiella aerogenes [Simpson 1966]
- Zn2+ (activation, equally effective as Mg2+ or Mn2+); Lactiplantibacillus pentosus [Stumpf 1956]
- Zn2+ (no activation); Bos taurus [Hickman 1958]

Activators (+):
- DTT (enzyme is inactive in absence either EDTA or a thiol such as reduced monosodium glutathione or dithiothreitol); Klebsiella aerogenes [Simpson 1966]
- EDTA (enzyme is inactive in absence either EDTA or a thiol such as reduced monosodium glutathione or dithiothreitol); Klebsiella aerogenes [Simpson 1966]
- EDTA (no activation); Scheffersomyces stipitis [Waites 1992]
- Monosodium glutathione (enzyme is inactive in absence either EDTA or a thiol such as reduced monosodium glutathione or dithiothreitol); Klebsiella aerogenes [Simpson 1966]

Inhibitors (-):
- no inhibition by F- or iodoacetate; Bos taurus [Hickman 1958]
- 5-deoxy-5-fluoro-D-xylulose; Homo sapiens [Bunker 2013]
- 5-fluoro-xylulose (0.18 mM, strong inhibition of the ATPase activity of xylulokinase); Escherichia coli [Di Luccio 2007]
- ADP (product inhibition); Bos taurus [Hickman 1958]
- AMPPNP; Escherichia coli [Di Luccio 2007]
- ATP (additional Mg2+ reverses); Bos taurus [Hickman 1958]
- EDTA (weak); Scheffersomyces stipitis [Waites 1992]
- KCl (weak); Scheffersomyces stipitis [Waites 1992]
- Mg2+ (above 0.08 mM); Klebsiella aerogenes [Simpson 1966]
- PCMB (cysteine reverses); Bos taurus [Hickman 1958]
- phosphate (activity of xylulokinase in 100 mM Tris/HCl decreases by 70% in 100 mM NaH2PO4/NaOH at pH 7); Weizmannia coagulans [Zheng 2016]

Ki:
- 0.025 mM for 5-deoxy-5-fluoro-D-xylulose (in 50 mM NH4HCO3, pH 8.0, 10% (v/v) D2O, 10 mM MgCl2 at 25°C); Homo sapiens [Bunker 2013]
- 0.026 mM for 5-fluoro-xylulose (in the presence of 5 mM ATP); Escherichia coli [Di Luccio 2007]
- 0.15 mM for 5-fluoro-xylulose (in the presence of 0.167 mM ATP); Escherichia coli [Di Luccio 2007]
- 0.71 mM for AMPPNP (in the presence of 4.25 mM xylulose); Escherichia coli [Di Luccio 2007]
- 1.1 mM for AMPPNP (in the presence of 0.28 mM xylulose); Escherichia coli [Di Luccio 2007]
- 1.9 mM for AMPPNP (in the presence of 0.167 mM ATP); Escherichia coli [Di Luccio 2007]

KM:
- radiometric system for measurement of enzyme activity in crude cell extracts; Escherichia coli [Tritsch 2004]
- 0.024 mM for D-xylulose (in 50 mM NH4HCO3, pH 8.0, 10% (v/v) D2O, 10 mM MgCl2 at 25°C); Homo sapiens [Bunker 2013]
- 0.09 mM for xylulose (pH 8.0, 25°C); Parageobacillus caldoxylosilyticus [Ahmad 2002]
- 0.14 mM for ATP (37°C, pH 7.5); Thermotoga maritima [Martin del Campo 2013]
- 0.16 mM for ATP (ATP in form of MgATP2-); Parageobacillus caldoxylosilyticus [Ahmad 2002]
- 0.16 mM for ATP (pH 8.0, 25°C); Parageobacillus caldoxylosilyticus [Ahmad 2002]
- 0.22 mM for D-xylulose (37°C, pH 7.5); Thermotoga maritima [Martin del Campo 2013]
- 0.28 mM for ADP (pH 6.5, 30°C); Saccharomyces cerevisiae [Richard 2000]
- 0.28 mM for ATP; Scheffersomyces stipitis [Waites 1992]
- 0.29 mM for D-xylulose (pH 7.4, 30°C); Mucor circinelloides [Komeda 2014]
- 0.29 mM for D-xylulose (wild type enzyme); Escherichia coli [Di Luccio 2007]
- 0.3 mM for D-xylulose (37°C, pH 8.0); Escherichia coli [Tritsch 2004]
- 0.31 mM for D-xylulose (pH 6.5, 30°C); Saccharomyces cerevisiae [Richard 2000]
- 0.31 mM for D-xylulose (pH 8.0, 37°C); Halorhabdus utahensis [Sutter 2020]
- 0.51 mM for ATP (pH 7.4, 30°C); Mucor circinelloides [Komeda 2014]
- 0.52 mM for D-xylulose; Scheffersomyces stipitis [Waites 1992]
- 0.7 mM for ATP (60°C, pH 7.5); Thermotoga maritima [Martin del Campo 2013]
- 0.8 mM for D-xylulose; Klebsiella aerogenes [Neuberger 1981]
- 1.24 mM for D-xylulose (60°C, pH 7.5); Thermotoga maritima [Martin del Campo 2013]
- 1.3 mM for D-xylulose 5-phosphate (pH 6.5, 30°C); Saccharomyces cerevisiae [Richard 2000]
- 1.55 mM for ATP (pH 6.5, 30°C); Saccharomyces cerevisiae [Richard 2000]
- 127 mM for xylitol (wild type enzyme); Escherichia coli [Di Luccio 2007]
- 14 mM for D-ribulose (wild type enzyme); Escherichia coli [Di Luccio 2007]
- 141 mM for D-arabitol (wild type enzyme); Escherichia coli [Di Luccio 2007]
- 17 mM for (Polyphosphate)n (37°C, pH 7.5); Thermotoga maritima [Martin del Campo 2013]
- 5.68 mM for ATP (pH 8.0, 37°C); Halorhabdus utahensis [Sutter 2020]
- 8.2 mM for ATP (mutant D233A); Escherichia coli [Di Luccio 2007]

kcat:
- 0.0038 s-1 for ATP (mutant D6A); Escherichia coli [Di Luccio 2007]
- 0.13 s-1 for ATP (mutant D233A); Escherichia coli [Di Luccio 2007]
- 0.5 s-1 for ATP (pH 6.5, 30°C); Saccharomyces cerevisiae [Richard 2000]
- 0.64 s-1 for D-xylulose (pH 6.5, 30°C); Saccharomyces cerevisiae [Richard 2000]
- 105 s-1 for D-arabitol (wild type enzyme); Escherichia coli [Di Luccio 2007]
- 235 s-1 for D-ribulose (wild type enzyme); Escherichia coli [Di Luccio 2007]
- 237 s-1 for xylitol (wild type enzyme); Escherichia coli [Di Luccio 2007]
- 24 s-1 for ATP (37°C, pH 7.5); Thermotoga maritima [Martin del Campo 2013]
- 255 s-1 for D-xylulose (wild type enzyme); Escherichia coli [Di Luccio 2007]
- 26 s-1 for D-xylulose (37°C, pH 7.5); Thermotoga maritima [Martin del Campo 2013]
- 35 s-1 for D-xylulose (in 50 mM NH4HCO3, pH 8.0, 10% (v/v) D2O, 10 mM MgCl2 at 25°C); Homo sapiens [Bunker 2013]
- 6600 s-1 for D-xylulose (37°C, pH 8.0); Escherichia coli [Tritsch 2004]
- 78 s-1 for D-xylulose (60°C, pH 7.5); Thermotoga maritima [Martin del Campo 2013]
- 8.77 s-1 for (Polyphosphate)n (37°C, pH 7.5); Thermotoga maritima [Martin del Campo 2013]
- 83 s-1 for ATP (60°C, pH 7.5); Thermotoga maritima [Martin del Campo 2013]

kcat/KM:
- 116 mM-1 s-1 for D-xylulose (37°C, pH 7.5); Thermotoga maritima [Martin del Campo 2013]
- 119 mM-1 s-1 for ATP (60°C, pH 7.5); Thermotoga maritima [Martin del Campo 2013]
- 1500 mM-1 s-1 for D-xylulose (in 50 mM NH4HCO3, pH 8.0, 10% (v/v) D2O, 10 mM MgCl2 at 25°C); Homo sapiens [Bunker 2013]
- 171 mM-1 s-1 for ATP (37°C, pH 7.5); Thermotoga maritima [Martin del Campo 2013]
- 516 mM-1 s-1 for (Polyphosphate)n (37°C, pH 7.5); Thermotoga maritima [Martin del Campo 2013]
- 62 mM-1 s-1 for D-xylulose (60°C, pH 7.5); Thermotoga maritima [Martin del Campo 2013]

Specific activity:
- 0.034 +/-0.002 U/mg, more than 2fold higher values than D-XR/XDH and D-XR/ARSdR, XK reaction forming ADP coupled with pyruvate kinase (PK) and lactate dehydrogenase (LDH) reactions, activity is measured by monitoring the oxidation of NADH at 340 nm in reaction mixture, one unit of enzyme activity is defined as the amount of enzyme that reduces or oxidizes 1 micromol NAD(P)+ or NAD(P)H per minute.; Saccharomyces cerevisiae [Matsushika 2008]
- 0.07 units/mg, at 37°C, in Tris-HCl buffer (pH 7.5) 100 mM, MgCl2 10 mM, NADH 0.15 mM, sorbitol dehydrogenase 2 units, and xylose 500 mM; Escherichia coli [Dmytruk 2008a]
- 0.144 +/-0.008 U/mg protein, the transformant grown in YNB medium with 4% D-xylose showes 2-fold higher XK activity as compared to that of the wild-type strain, activity in cell extracts is determined spectrophotometrically at 37°C, assay mixture: Tris-HCl (pH 7.8) 50 mM, MgCl2 5 mM, NADH 0.2 mM, phosphoenolpyruvate 1 mM, D-xylulose 8.5 mM, lactate dehydrogenase 10 U, pyruvate kinase 0.05 U, ATP 2 mM; Ogataea angusta [Dmytruk 2008a]
- 0.366 +/-0.019 U/mg protein, up to 2.4-fold increase in specific activity of XK as compared to wild type strain CBS4732, XK activity in cell extracts is determined spectrophotometrically at 37°C, XK assay mixture containes Tris-HCl buffer (pH 7.8) 50 mM, MgCl2 5 mM, NADH 0.2 mM, phosphoenolpyruvate 1 mM, D-xylulose 8.5 mM, lactate dehydrogenase (EC 1.1.1.27) 10 U, pyruvate kinase (EC 2.7.1.40) 0.05 U, and ATP 2 mM, reaction is started with addition of cell extract, blank without pyruvate kinase and lactate dehydrogenase is used to minimize interference of XDH activity in Hansenula polymorpha.; Ogataea angusta [Dmytruk 2008b]
- 20.6 +/-0.3 Unit/mg at 25°C, approx. 3 mM D-xylulose 5-phosphate could be produced over 10 min at 25°C from 5 mM xylulose with 0.004 mg purified xylulokinase. With 2.5 mM xylulose, about 80% of conversion occur.; Saccharomyces cerevisiae [Lee 2008]
- 3.1 U/mg protein (native substrate 5 mM xylulose), with 0.14 U/mg protein activity when using 75 mM xylitol as substrate (activity in range of background level), activities measured from cell lysates by monitoring NADH depletion, using an assay in which pentulokinase activity is coupled to pyruvate kinase and lactate dehydrogenase activities, reaction mixture (final concentrations indicated): 71 mM TrisHCl pH 7.5, 7.1 mM MgCl2, 1 mM EDTA, 50 mM KCl, 7.1 mM KF, 5 mM KCN, 1.4 mM ATP, 1 mM phosphoenolpyruvic acid, 0.3 mM NADH, 0.7 U/ml pyruvate kinase, 1 U/ml lactate dehydrogenase, and 5 mM D-xylulose or 75 mM xylitol; Escherichia coli [Akinterinwa 2009a]
- 3.8 U/mg protein (native substrate 5 mM xylulose), 0.76 U/mg protein (substrate 75 mM xylitol), activities measured from cell lysates by monitoring NADH depletion, using an assay in which pentulokinase activity is coupled to pyruvate kinase and lactate dehydrogenase activities, reaction mixture (final concentrations indicated): 71 mM TrisHCl pH 7.5, 7.1 mM MgCl2, 1 mM EDTA, 50 mM KCl, 7.1 mM KF, 5 mM KCN, 1.4 mM ATP, 1 mM phosphoenolpyruvic acid, 0.3 mM NADH, 0.7 U/ml pyruvate kinase, 1 U/ml lactate dehydrogenase, and 5 mM D-xylulose or 75 mM xylitol; Escherichia coli [Akinterinwa 2009b]
- strain CBS4732, 0.156 +/-0.009 U/mg protein; Ogataea angusta [Dmytruk 2008b]
- strain D-XR/ARSdR/XK, 0.030 +/-0.002 U/mg, more than two-fold higher values than D-XR/XDH and D-XR/ARSdR, reaction forming ADP coupled with pyruvate kinase (PK) and lactate dehydrogenase (LDH) reactions, activity is measured by monitoring the oxidation of NADH at 340 nm in reaction mixture, one unit of enzyme activity is defined as the amount of enzyme that reduces or oxidizes 1 micromol NAD(P)+ or NAD(P)H per minute.; Saccharomyces cerevisiae [Matsushika 2008]
- strain D452-2 D-XR/ARSdR, 0.013 +/-0.001 U/mg, reaction forming ADP coupled with pyruvate kinase (PK) and lactate dehydrogenase (LDH) reactions, activity is measured by monitoring the oxidation of NADH at 340 nm in reaction mixture, one unit of enzyme activity is defined as the amount of enzyme that reduces or oxidizes 1 micromol NAD(P)+ or NAD(P)H per minute.; Saccharomyces cerevisiae [Matsushika 2008]
- strain D452-2 D-XR/XDH, 0.014 +/-0.002 U/mg, reaction forming ADP coupled with pyruvate kinase (PK) and lactate dehydrogenase (LDH) reactions, activity is measured by monitoring the oxidation of NADH at 340 nm in reaction mixture, one unit of enzyme activity is defined as the amount of enzyme that reduces or oxidizes 1 micromol NAD(P)+ or NAD(P)H per minute.; Saccharomyces cerevisiae [Matsushika 2008]
- strain XRn/XDH/XK, 0.375 +/-0.021 U/mg protein, up to 2.4-fold increase in specific activity of XK as compared to wild type strain CBS4732, activity in cell extracts is determined spectrophotometrically at 37°C, assay mixture containes Tris-HCl buffer (pH 7.8) 50 mM, MgCl2 5 mM, NADH 0.2 mM, phosphoenolpyruvate 1 mM, D-xylulose 8.5 mM, lactate dehydrogenase (EC 1.1.1.27) 10 U, pyruvate kinase (EC 2.7.1.40) 0.05 U, and ATP 2 mM. The reaction is started with addition of cell extract, blank without pyruvate kinase and lactate dehydrogenase is used to minimize interference of XDH activity in Hansenula polymorpha.; Ogataea angusta [Dmytruk 2008b]
- 0.07 µmol/min/mg; Candida maltosa [Guo 2006]
- 0.134 µmol/min/mg (Pseudomonas putida S12 strain xylAB containing xylose isomerase and xylulokinase gene from Escherichia coli); Escherichia coli [Meijnen 2008]
- 1.6 µmol/min/mg (reaction with 1-deoxy-D-xylulose); Escherichia coli [Wungsintaweekul 2001]
- 1.62 µmol/min/mg (pH 7.5, temperature not specified in the publication); Weizmannia coagulans [Zheng 2016]
- 10.8 µmol/min/mg (pH 7.4, 30°C); Mucor circinelloides [Komeda 2014]
- 185 µmol/min/mg (at 65-75°C); Parageobacillus caldoxylosilyticus [Ahmad 2002]
- 2.1 µmol/min/mg; Klebsiella pneumoniae [Feldmann 1991]
- 21.4 µmol/min/mg; Scheffersomyces stipitis [Waites 1992]
- 23.5 µmol/min/mg (using D-xylulose as substrate, 50 mM Tris-HCl (pH 7.5), at 25°C); Kluyveromyces marxianus [Wang 2011]
- 4.1 µmol/min/mg; Bos taurus [Hickman 1958]
- 46 µmol/min/mg (using D-fructose as substrate, 50 mM Tris-HCl (pH 7.5), at 25°C); Kluyveromyces marxianus [Wang 2011]
- 51 µmol/min/mg (reaction with D-xylulose); Escherichia coli [Wungsintaweekul 2001]
- 60 µmol/min/mg (at 25°C); Parageobacillus caldoxylosilyticus [Ahmad 2002]
- 93.3 µmol/min/mg (pH 8.0, 37°C); Halorhabdus utahensis [Sutter 2020]
- 95 µmol/min/mg; Klebsiella aerogenes [Simpson 1966]

References:
[Neuberger 1981] Neuberger, M.S.; Hartley, B.S.; Walker, J.E. Purification and properties of D-ribulokinase and D-xylulokinase from Klebsiella aerogenes (1981), Biochem. J., 193, 513-524.
[Simpson 1966] Simpson, F.J. D-Xylulokinase (1966), Methods Enzymol., 9, 454-458.
[Hickman 1958] Hickman, J.; Ashwell, G. Purification and properties of D-xylulokinase in liver (1958), J. Biol. Chem., 232, 737-748.
[Stumpf 1956] Stumpf, P.K.; Horecker, B.L. The role of xylulose 5-phosphate in xylose metabolism of lactobacillus pentosus (1956), J. Biol. Chem., 218, 753-768.
[Waites 1992] Waites, M.J.; Flanagan, T. Purification and characterization of D-xylulokinase from the pentose-fermenting yeast Pichia stipitis NCYC 1541 (1992), Enzyme Microb. Technol., 14, 975-979.
[Feldmann 1991] Feldmann, S.; Sahm, H.; Sprenger, G.A. Cloning and expression of the genes for xylose isomerase and xylulokinase from Klebsiella pneumoniae 1033 in Escherichia coli K12 (1991), Mol. Gen. Genet., 234, 201-210.
[Wungsintaweekul 2001] Wungsintaweekul, J.; Herz, S.; Hecht, S.; Eisenreich, W.; Feicht, R.; Rohdich, F.; Bacher, A.; Zenk, M.H. Phosphorylation of 1-deoxy-D-xylulose by D-xylulokinase of Escherichia coli (2001), Eur. J. Biochem., 268, 310-316.
[Johansson 2001] Johansson, B.; Christensson, C.; Hobley, T.; Hahn-Hagerdal, B. Xylulokinase overexpression in two strains of Saccharomyces cerevisiae also expressing xylose reductase and xylitol dehydrogenase and its effect on fermentation of xylose and lignocellulosic hydrolysate (2001), Appl. Environ. Microbiol., 67, 4249-4255.
[Ahmad 2002] Ahmad, S.; Scopes, R.K. Isolation and properties of a constitutive D-xylulokinase from a novel thermophilic Saccharococcus caldoxylosilyticus DSM 12041 (ATCC 700356) (2002), Enzyme Microb. Technol., 30, 627-632.
[Richard 2000] Richard, P.; Toivari, M.H.; Penttila, M. The role of xylulokinase in Saccharomyces cerevisiae xylulose catabolism (2000), FEMS Microbiol. Lett., 190, 39-43.
[Lee 2003] Lee, T.H.; Kim, M.D.; Park, Y.C.; Bae, S.M.; Ryu, Y.W.; Seo, J.H. Effects of xylulokinase activity on ethanol production from D-xylulose by recombinant Saccharomyces cerevisiae (2003), J. Appl. Microbiol., 95, 847-852.
[Jeppsson 1996] Jeppsson, H.; Yu, S.; Hahn-Hagerdal, B. Xylulose and glucose fermentation by Saccharomyces cerevisiae in chemostat culture (1996), Appl. Environ. Microbiol., 62, 1705-1709.
[Wahlbom 2003] Wahlbom, C.F.; Cordero Otero, R.R.; van Zyl, W.H.; Hahn-Hagerdal, B.; Jonsson, L.J. Molecular analysis of a Saccharomyces cerevisiae mutant with improved ability to utilize xylose shows enhanced expression of proteins involved in transport, initial xylose metabolism, and the pentose phosphate pathway (2003), Appl. Environ. Microbiol., 69, 740-746.
[Jin 2003] Jin, Y.S.; Ni, H.; Laplaza, J.M.; Jeffries, T.W. Optimal growth and ethanol production from xylose by recombinant Saccharomyces cerevisiae require moderate D-xylulokinase activity (2003), Appl. Environ. Microbiol., 69, 495-503.
[Jin 2002] Jin, Y.S.; Jones, S.; Shi, N.Q.; Jeffries, T.W. Molecular cloning of XYL3 (D-xylulokinase) from Pichia stipitis and characterization of its physiological function (2002), Appl. Environ. Microbiol., 68, 1232-1239.
[Jin 2005] Jin, Y.S.; Cruz, J.; Jeffries, T.W. Xylitol production by a Pichia stipitis D-xylulokinase mutant (2005), Appl. Microbiol. Biotechnol., 68, 42-45.
[Jeon 2005] Jeon, Y.J.; Svenson, C.J.; Rogers, P.L. Over-expression of xylulokinase in a xylose-metabolising recombinant strain of Zymomonas mobilis (2005), FEMS Microbiol. Lett., 244, 85-92.
[Bu 2005] Bu, S.; Tsang, P.W.; Fu, R.Z. GroEL-GroES solubilizes abundantly expressed xylulokinase in Escherichia coli (2005), J. Appl. Microbiol., 98, 210-215.
[Tritsch 2004] Tritsch, D.; Hemmerlin, A.; Rohmer, M.; Bach, T.J. A sensitive radiometric assay to measure D-xylulose kinase activity (2004), J. Biochem. Biophys. Methods, 58, 75-83.
[Ni 2007] Ni, H.; Laplaza, J.M.; Jeffries, T.W. Transposon mutagenesis to improve the growth of recombinant Saccharomyces cerevisiae on D-xylose (2007), Appl. Environ. Microbiol., 73, 2061-2066.
[Yanase 2007] Yanase, H.; Sato, D.; Yamamoto, K.; Matsuda, S.; Yamamoto, S.; Okamoto, K. Genetic engineering of Zymobacter palmae for production of ethanol from xylose (2007), Appl. Environ. Microbiol., 73, 2592-2599.
[Dmytruk 2008a] Dmytruk, O.V.; Voronovsky, A.Y.; Abbas, C.A.; Dmytruk, K.V.; Ishchuk, O.P.; Sibirny, A.A. Overexpression of bacterial xylose isomerase and yeast host xylulokinase improves xylose alcoholic fermentation in the thermotolerant yeast Hansenula polymorpha (2008), FEMS Yeast Res., 8, 165-173.
[Guo 2006] Guo, C.; He, P.; Lu, D.; Shen, A.; Jiang, N. Cloning and molecular characterization of a gene coding D-xylulokinase (CmXYL3) from Candida maltosa (2006), J. Appl. Microbiol., 101, 139-150.
[Di Luccio 2007] Di Luccio, E.; Petschacher, B.; Voegtli, J.; Chou, H.T.; Stahlberg, H.; Nidetzky, B.; Wilson, D.K. Structural and kinetic studies of induced fit in xylulose kinase from Escherichia coli (2007), J. Mol. Biol., 365, 783-798.
[Hemmerlin 2006] Hemmerlin, A.; Tritsch, D.; Hartmann, M.; Pacaud, K.; Hoeffler, J.F.; van Dorsselaer, A.; Rohmer, M.; Bach, T.J. A cytosolic Arabidopsis D-xylulose kinase catalyzes the phosphorylation of 1-deoxy-D-xylulose into a precursor of the plastidial isoprenoid pathway (2006), Plant Physiol., 142, 441-457.
[Rodrigues 2008] Rodrigues, R.C.; Lu, C.; Lin, B.; Jeffries, T.W. Fermentation kinetics for xylitol production by a Pichia stipitis D-xylulokinase mutant previously grown in spent sulfite liquor (2008), Appl. Biochem. Biotechnol., 148, 199-209.
[Lee 2008] Lee, J.Y.; Cheong, D.E.; Kim, G.J. A novel assay system for the measurement of transketolase activity using xylulokinase from Saccharomyces cerevisiae (2008), Biotechnol. Lett., 30, 899-904.
[Matsushika 2008] Matsushika, A.; Watanabe, S.; Kodaki, T.; Makino, K.; Sawayama, S. Bioethanol production from xylose by recombinant Saccharomyces cerevisiae expressing xylose reductase, NADP(+)-dependent xylitol dehydrogenase, and xylulokinase (2008), J. Biosci. Bioeng., 105, 296-299.
[Akinterinwa 2009a] Akinterinwa, O.; Cirino, P.C. Heterologous expression of d-xylulokinase from Pichia stipitis enables high levels of xylitol production by engineered Escherichia coli growing on xylose (2009), Metab. Eng., 11, 45-55.
[Akinterinwa 2009b] Akinterinwa, O.; Cirino, P.C. Heterologous expression of d-xylulokinase from Pichia stipitis enables high levels of xylitol production by engineered Escherichia coli growing on xylose (2009), Metab. Eng., 11, 48-55.
[Dmytruk 2008b] Dmytruk, O.V.; Dmytruk, K.V.; Abbas, C.A.; Voronovsky, A.Y.; Sibirny, A.A. Engineering of xylose reductase and overexpression of xylitol dehydrogenase and xylulokinase improves xylose alcoholic fermentation in the thermotolerant yeast Hansenula polymorpha (2008), Microb. Cell Fact., 7, 21.
[Meijnen 2008] Meijnen, J.P.; de Winde, J.H.; Ruijssenaars, H.J. Engineering Pseudomonas putida S12 for efficient utilization of D-xylose and L-arabinose (2008), Appl. Environ. Microbiol., 74, 5031-5037.
[Bunker 2012] Bunker, R.D.; Dickson, J.M.; Caradoc-Davies, T.T.; Loomes, K.M.; Baker, E.N. Use of a repetitive seeding protocol to obtain diffraction-quality crystals of a putative human D-xylulokinase (2012), Acta Crystallogr. Sect. F, 68, 1259-1262.
[Kim 2013] Kim, S.R.; Kwee, N.R.; Kim, H.; Jin, Y.S. Feasibility of xylose fermentation by engineered Saccharomyces cerevisiae overexpressing endogenous aldose reductase (GRE3), xylitol dehydrogenase (XYL2) and xylulokinase (XYL3) from Scheffersomyces stipitis (2013), FEMS Yeast Res., 13, 312-321.
[Bunker 2013] Bunker, R.D.; Bulloch, E.M.; Dickson, J.M.; Loomes, K.M.; Baker, E.N. Structure and function of human xylulokinase, an enzyme with important roles in carbohydrate metabolism (2013), J. Biol. Chem., 288, 1643-1652.
[Wang 2011] Wang, R.; Zhang, L.; Wang, D.; Gao, X.; Hong, J. Identification of a xylulokinase catalyzing xylulose phosphorylation in the xylose metabolic pathway of Kluyveromyces marxianus NBRC1777 (2011), J. Ind. Microbiol. Biotechnol., 38, 1739-1746.
[Hong 2014] Hong, Y.; Dashtban, M.; Kepka, G.; Chen, S.; Qin, W. Overexpression of D-xylose reductase (xyl 1) gene and antisense inhibition of D-xylulokinase (xyiH) gene increase xylitol production in Trichoderma reesei (2014), BioMed Res. Int., 2014, 169705.
[Zheng 2016] Zheng, Z.; Lin, X.; Jiang, T.; Ye, W.; Ouyang, J. Genomic analysis of a xylose operon and characterization of novel xylose isomerase and xylulokinase from Bacillus coagulans NL01 (2016), Biotechnol. Lett., 38, 1331-1339.
[Komeda 2014] Komeda, H.; Yamasaki-Yashiki, S.; Hoshino, K.; Asano, Y. Identification and characterization of D-xylulokinase from the D-xylose-fermenting fungus, Mucor circinelloides (2014), FEMS Microbiol. Lett., 360, 51-61.
[Wu 2014] Wu, X.; Huang, G.; Bai, L.; Long, M.; Chen, Q. Enhanced hydrogen production from xylose and bamboo stalk hydrolysate by overexpression of xylulokinase and xylose isomerase in Klebsiella oxytoca HP1 (2014), Int. J. Hydrogen Energy, 39, 221-230.
[Khattab 2014] Khattab, S.; Kodaki, T. Efficient bioethanol production by overexpression of endogenous Saccharomyces cerevisiae xylulokinase and NADPH-dependent aldose reductase with mutated strictly NADP+-dependent Pichia stipitis xylitol dehydrogenase (2014), Process Biochem., 49, 1838-1842.
[Martin del Campo 2013] Martin del Campo, J.; Chun, Y.; Kim, J.; Patino, R.; Zhang, Y. Discovery and characterization of a novel ATP/polyphosphate xylulokinase from a hyperthermophilic bacterium Thermotoga maritima (2013), J. Ind. Microbiol. Biotechnol., 40, 661-669 .
[Hardt 2020] Hardt, N.; Kind, S.; Schoenenberger, B.; Eggert, T.; Obkircher, M.; Wohlgemuth, R. Facile synthesis of D-xylulose-5-phosphate and L-xylulose-5-phosphate by xylulokinase-catalyzed phosphorylation (2020), Biocatal. Biotransform., 38, 35-45 .
[Jo 2017] Jo, J.H.; Park, Y.C.; Jin, Y.S.; Seo, J.H. Construction of efficient xylose-fermenting Saccharomyces cerevisiae through a synthetic isozyme system of xylose reductase from Scheffersomyces stipitis (2017), Biores. Technol., 241, 88-94 .
[Sutter 2020] Sutter, J.M.; Johnsen, U.; Reinhardt, A.; Schoenheit, P. Pentose degradation in archaea Halorhabdus species degrade D-xylose, L-arabinose and D-ribose via bacterial-type pathways (2020), Extremophiles, 24, 759-772 .
[Radek 2016] Radek, A.; Mueller, M.F.; Gaetgens, J.; Eggeling, L.; Krumbach, K.; Marienhagen, J.; Noack, S. Formation of xylitol and xylitol-5-phosphate and its impact on growth of D-xylose-utilizing Corynebacterium glutamicum strains (2016), J. Biotechnol., 231, 160-166 .